A compound

[Properties]
- Formula: C20H25N10O10P(C10H12N5O6P)n

Name of this compound: RNA (poly(A))
KEGG compound C00895
Also called: Poly(A); Polyadenylic acid

[Cross-references]
- PubChem: 4151
- ChEBI: 8756
